AMP biosynthesis via de novo pathway in Limosilactobacillus fermentum (strain NBRC 3956 / LMG 18251) (Lactobacillus fermentum)

Class: Purine metabolism

Sub-pathway: AMP from IMP
Step 1 of 2: Adenylosuccinate synthetase, gene purA (LAF_0044), UniProt B2GEZ1, EC 6.3.4.4
  IMP + L-aspartate + GTP = N(6)-(1,2-dicarboxyethyl)-AMP + GDP + phosphate + 2 H(+) [RHEA:15753]
  Cofactors: Mg(2+)
  Location: Cytoplasm
  Function: Plays an important role in the de novo pathway of purine nucleotide biosynthesis. Catalyzes the first committed step in the biosynthesis of AMP from IMP.
  Evidence for the pathway: by sequence model
